Illustration depicting the role of G protein-coupled estrogen receptor and B1-integrin in the epithelial-mesenchymal transition process induced by cancer-associated fibroblasts
Acquisition of epithelial-mesenchymal transition phenotype in the tamoxifen-resistant breast cancer cell: a new role for G protein-coupled estrogen receptor in mediating tamoxifen resistance through cancer-associated fibroblast-derived fibronectin and β1-integrin signaling pathway in tumor cells. Jie Yuan, et al. Breast Cancer Res. 2015;17(1):69. PMC4453053, F8

Illustration depicting the role of G protein-coupled estrogen receptor and β1-integrin in the epithelial-mesenchymal transition process induced by cancer-associated fibroblasts. Long-term exposure to tamoxifen promotes the translocation of G protein-coupled estrogen receptor (GPER) to the cell membrane, which enhances the crosstalk between GPER and epidermal growth factor receptor (EGFR). The Ga subunit of GPER is responsible for the increase in cAMP generation in breast cancer cells and cAMP attenuates ERK1/2 activity by suppressing protein kinase A (PKA) on Raf, whereas cAMP production triggered by GPER is disorganized upon acquisition of tamoxifen resistance leading to the increased activation of ERK1/2. Tamoxifen, as an agonist for GPER, stimulates the induction of β1-integrin expression through the GPER/EGFR/ERK signaling pathway. Upregulation of β1-integrin is accompanied by the activation of the β1-integrin signaling pathway, which is measured by FAK and Src activity. Conditioned medium (CM) produced by cancer-associated fibroblasts (CAFs) induces epithelial-mesenchymal transition (EMT) through the activation of PI3K/AKT, with the involvement of β1-integrin. Targeted therapy with β1-integrin could reverse the stimulatory effect of CAFs in the tumor microenvironment on cell motility. ECM, extracellular matrix; ITGB1, β1-integrin; MMP, matrix metalloproteinase

Possible Homo sapiens genes, matched automatically to the figure's text: MMP23B, MMP7, MMP13, MMP20, MMP11, MMP12, MMP21, MMP14, MMP2, MMP3, MMP25, CLDN4, EGFR, GPER1, CFI, MAP2K1, MAP2K2, MMP15, MMP24, MMP16, MMP17, MMP19, MMP27, MMP8, MMP9, MMP10, MMP28, MMP1
